MNXR153794: 1,3-propanediol dehydrogenase

Reaction: H(+) + (S)-lactaldehyde + NADPH = propane-1,3-diol + NADP(+)
Mass and charge balanced.
Compounds:
- H(+) (MNXM1; mnx:PROTON), H, charge 1, SMILES [H+]
- (S)-lactaldehyde (MNXM732880; chebi:18041), C3H6O2, charge 0, SMILES C[C@H](O)C=O
- NADPH (MNXM738702; chebi:57783), C21H26N7O17P3, charge -4, SMILES NC(=O)C1=CN([C@@H]2O[C@H](COP(=O)([O-])OP(=O)([O-])OC[C@H]3O[C@@H](N4C=NC5=C4N=CN=C5N)[C@H](OP(=O)([O-])[O-])[C@@H]3O)[C@@H](O)[C@H]2O)C=CC1
- propane-1,3-diol (MNXM2861; chebi:16109), C3H8O2, charge 0, SMILES OCCCO
- NADP(+) (MNXM5; chebi:58349), C21H25N7O17P3, charge -3, SMILES NC(=O)C1=CC=C[N+]([C@@H]2O[C@H](COP(=O)([O-])OP(=O)([O-])OC[C@H]3O[C@@H](N4C=NC5=C4N=CN=C5N)[C@H](OP(=O)([O-])[O-])[C@@H]3O)[C@@H](O)[C@H]2O)=C1

The same reaction in each source database:
- BiGG 13PPDH2_1 (1,3-propanediol dehydrogenase): Nicotinamide adenine dinucleotide phosphate + 1,3-Propanediol = H+ + L-Lactaldehyde + Nicotinamide adenine dinucleotide phosphate - reduced
